Pathway figure: Shared alterations between young DS and AD brain
Paper: Down Syndrome Is a Metabolic Disease: Altered Insulin Signaling Mediates Peripheral and Brain Dysfunctions. Mara Dierssen, et al. Front Neurosci. 2020;14:670. PMC7360727, F3
Possible Homo sapiens genes, matched automatically to the figure's text: IRS1, PTEN, MTOR, GSK3B

Caption: Shared alterations between young DS and AD brain. Proteins of the insulin signaling pathway found to be dysregulated both in young DS (<40 years) and AD brain. These alterations occur quite early and even before the development of AD pathology in DS brain, thus representing a risk factor for AD development in DS. With regards to GSK3β the loss of Akt-mediated inhibition was observed (). Considering that GSK3β is a constitutively activated kinase, reduced inhibitory processes might favor its aberrant activation in young DS.
